Reaction class: C1b-C2b:*-*:C1d+C5a-C2c+C5a; C1d-C2c:O1a-*:C1b+C1b+C6a-C1b+C2b+C6a
KEGG reaction class RC01213 (atom-type changes at the reaction centre, the different atoms and the matched atoms)

## Substrate-product pairs
4-Carboxy-4-hydroxy-2-oxoadipate / 4-Carboxy-2-oxo-3-hexenedioate

## Reactions
4-Carboxy-4-hydroxy-2-oxoadipate <=> 4-Carboxy-2-oxo-3-hexenedioate + H2O (R04781)

## Orthologs
2-keto-4-pentenoate hydratase [EC:4.2.1.80] (K02554)
